AMP biosynthesis via salvage pathway in Clostridium botulinum (strain Okra / Type B1)

Class: Purine metabolism

Sub-pathway: AMP from ADP
Step 1 of 1: Adenylate kinase, gene adk (CLD_1045), UniProt B1IGD3, EC 2.7.4.3
  AMP + ATP = 2 ADP [RHEA:12973]
  Location: Cytoplasm
  Evidence for the pathway: by sequence model

Sub-pathway: AMP from adenine
Step 1 of 1: Adenine phosphoribosyltransferase, gene apt (CLD_1480), UniProt B1IME3, EC 2.4.2.7
  AMP + diphosphate = 5-phospho-alpha-D-ribose 1-diphosphate + adenine [RHEA:16609]
  Location: Cytoplasm
  Function: Catalyzes a salvage reaction resulting in the formation of AMP, that is energically less costly than de novo synthesis.
  Evidence for the pathway: by sequence model
